Equation: N-benzoyl-4-hydroxyanthranilate + S-adenosyl-L-methionine = N-benzoyl-4-methoxyanthranilate + S-adenosyl-L-homocysteine + H(+)
Left side:
- N-benzoyl-4-hydroxyanthranilate: CHEBI:57833; formula C14H10NO4, charge -1; SMILES O=C(Nc1cc(O)ccc1C(=O)[O-])c1ccccc1
- S-adenosyl-L-methionine [S-adenosyl-L-methionine zwitterion]: CHEBI:59789; formula C15H23N6O5S, charge 1; SMILES C[S+](CC[C@H]([NH3+])C(=O)[O-])C[C@H]1O[C@@H](n2cnc3c(N)ncnc32)[C@H](O)[C@@H]1O
Right side:
- N-benzoyl-4-methoxyanthranilate: CHEBI:36564; formula C15H12NO4, charge -1; SMILES COc1ccc(C(=O)[O-])c(NC(=O)c2ccccc2)c1
- S-adenosyl-L-homocysteine [S-adenosyl-L-homocysteine zwitterion]: CHEBI:57856; formula C14H20N6O5S, charge 0; SMILES Nc1ncnc2c1ncn2[C@@H]1O[C@H](CSCC[C@H]([NH3+])C(=O)[O-])[C@@H](O)[C@H]1O
- H(+) [hydron]: CHEBI:15378; formula H, charge 1; SMILES [H+]
Reaction SMILES (left to right): O=C([O-])C1=C(NC(=O)C2=CC=CC=C2)C=C(O)C=C1.C[S+](CC[C@H]([NH3+])C(=O)[O-])C[C@H]1O[C@@H](N2C=NC3=C2N=CN=C3N)[C@H](O)[C@@H]1O>>COC1=CC(NC(=O)C2=CC=CC=C2)=C(C(=O)[O-])C=C1.NC1=NC=NC2=C1N=CN2[C@@H]1O[C@H](CSCC[C@H]([NH3+])C(=O)[O-])[C@@H](O)[C@H]1O.[H+]
Status: approved, chemically balanced.

Literature: PMID:2817901

Enzyme classification: EC 2.1.1.105, N-benzoyl-4-hydroxyanthranilate 4-O-methyltransferase
Gene Ontology function: GO:0030771 N-benzoyl-4-hydroxyanthranilate 4-O-methyltransferase activity
Cross-references: MetaCyc 2.1.1.105-RXN; KEGG R04421
Rhea entry RHEA:17405.
